Organism: Shewanella pealeana ATCC 700345
Source: RegPrecise 3
Regulator type: RNA regulatory element
Size: 1 genes in 1 operons
Method: comparative genomics reconstruction; positions are relative to the first gene's start codon

Regulated operons:
- rpsO. Element: CCCCTTTGGCTGAGT... at -61 (score 99.6). Genes: rpsO (Spea_3057): SSU ribosomal protein S15p (S13e).

Regulon: S15 regulon
Biological process: Ribosome biogenesis
Regulator family: RF00114
Regulog: S15 - Shewanellaceae
